# HTR3A-HTR3E complex

Organism: Homo sapiens
Source: CORUM
Cell line: HEK293 cells
Purification: pull down; fluorescence microscopy
Reference: PMID 17392525

Subunits (2):
- HTR3A (5-hydroxytryptamine receptor 3A): 5-hydroxytryptamine receptor 3A
- HTR3E (5-hydroxytryptamine receptor 3E): 5-hydroxytryptamine receptor 3E

Functions: serotonin receptor signaling pathway; protein localization to presynaptic membrane; ligand-gated ion channel signaling pathway
